Cell type: Exodermis, root
Species: Oryza sativa
Database: GreenCells
Tissue: root

Markers from single-cell data (lncRNA) (19):
- XLOC_000829
- XLOC_001496
- XLOC_000843
- OSAT_LNC000500
- XLOC_000098
- XLOC_001613
- XLOC_000995
- LOC_Os12r26473
- OSAT_LNC000993
- OSAT_LNC001135
- OSAT_LNC000858
- OSAT_LNC001153
- OSAT_LNC001491
- OSAT_LNC000262
- XLOC_000817
- OSAT_LNC001451
- OSAT_LNC001233
- OSAT_LNC001578
- OSAT_LNC000157
